Organism: Salmonella paratyphi A (strain AKU_12601)

Member: Undecaprenyl phosphate-alpha-4-amino-4-deoxy-L-arabinose arabinosyl transferase, gene arnT (SSPA0526), UniProt B5BCP4, EC 2.4.2.43
  4-amino-4-deoxy-alpha-L-arabinopyranosyl di-trans,octa-cis-undecaprenyl phosphate + lipid IVA = lipid IIA + di-trans,octa-cis-undecaprenyl phosphate.
  Location: Cell inner membrane; Multi-pass membrane protein
  Function: Catalyzes the transfer of the L-Ara4N moiety of the glycolipid undecaprenyl phosphate-alpha-L-Ara4N to lipid A. The modified arabinose is attached to lipid A and is required for resistance to polymyxin and cationic antimicrobial peptides.
  Evidence for the pathway: by sequence model

Pathway: 4-amino-4-deoxy-beta-L-arabinose-lipid A biosynthesis (lipopolysaccharide metabolism) in Salmonella paratyphi A (strain AKU_12601).
